GDP-L-fucose + G00084 <=> GDP + G00085
KEGG reaction R06222

Equation:
GDP-L-fucose + G00084 <=> GDP + G00085

Pathways:
  Glycosphingolipid biosynthesis - lacto and neolacto series (map00601)

Enzymes:
  4-galactosyl-N-acetylglucosaminide 3-alpha-L-fucosyltransferase (EC 2.4.1.152)
  3-galactosyl-N-acetylglucosaminide 4-alpha-L-fucosyltransferase (EC 2.4.1.65)
  (EC 2.4.1.-)

Orthologs:
  galactoside 3(4)-fucosyltransferase 3 (FUT3, K00716): human FUT3
  4-galactosyl-N-acetylglucosaminide 3-alpha-L-fucosyltransferase (FUT9, K03663): human FUT9
  galactoside alpha-1,3-fucosyltransferase 4 (FUT4, K07632): human FUT4
  galactoside alpha-1,3-fucosyltransferase 5 (FUT5, K07633): human FUT5
  galactoside alpha-1,3-fucosyltransferase 6 (FUT6, K07634): human FUT6
